A drug

## Properties
  Formula: CH6O7P2
  Exact mass: 191.9589
  Mol weight: 192.00

## Efficacy
  Regulator (calcium)

The drug described above: Oxidronic acid (USAN)
KEGG drug D05296

## Cross-references
  CAS: 15468-10-7
  PubChem: 47206998
  LigandBox: D05296
  J-GLOBAL: J8.564B
